SMPD4 (sphingomyelin phosphodiesterase 4, neutral membrane (neutral sphingomyelinase-3))
Signalling relations curated in SPIKE. Organism: Homo sapiens.

- Interacts with: EXOSC4 (Y2H) [PMID 15231747]; BRF2 (IP) [PMID 17353931]